MNXR184429: reaction in the MetaNetX namespace

Reaction: CPLX0-7748 + H2O = CPXR-MONOMER + phosphate
Not balanced or not checked.

The same reaction in each source database:
- ModelSEED rxn42118: H2O + CPLX0-7748 = Phosphate + H+ + CPXR-MONOMER
